EC 6.3.1.19: prokaryotic ubiquitin-like protein ligase

Other names: proteasome accessory factor A; Pup-conjugating enzyme; Pup ligase; Pup--protein ligase
Class: Ligases (EC 6.-.-.-) > Forming carbon-nitrogen bonds (EC 6.3.-.-) > Acid--ammonia (or amine) ligases (amide synthases) (EC 6.3.1.-)
Reaction catalysed:
- ATP + [prokaryotic ubiquitin-like protein]-L-glutamate + [protein]-L-lysine = ADP + phosphate + N(6)-([prokaryotic ubiquitin-like protein]-gamma-L-glutamyl)-[protein]-L-lysine
Comments:
- The enzyme has been characterized from the bacteria Mycobacterium tuberculosis and Corynebacterium glutamicum.
- It catalyzes the ligation of the prokaryotic ubiquitin-like protein (Pup) to a target protein by forming a bond between an epsilon-amino group of a lysine residue of the target protein and the gamma-carboxylate of the C-terminal glutamate of the ubiquitin-like protein (Pup).
- The attachment of Pup, also known as Pupylation, marks proteins for proteasomal degradation.
- Formerly EC 6.3.2.n2.
Pathways recorded on its proteins:
- Protein degradation; proteasomal Pup-dependent pathway (78)
- Protein modification; protein pupylation (78)

Swiss-Prot proteins (78 in 77 organisms):
- Acidimicrobium ferrooxidans (strain DSM 10331 / JCM 15462 / NBRC 103882 / ICP): pafA (C7LYP9)
- Acidothermus cellulolyticus (strain ATCC 43068 / DSM 8971 / 11B): pafA (A0LU53)
- Actinosynnema mirum (strain ATCC 29888 / DSM 43827 / JCM 3225 / NBRC 14064 / NCIMB 13271 / NRRL B-12336 / IMRU 3971 / 101): pafA (C6WIE4)
- Arthrobacter sp. (strain FB24): pafA (A0JWY8)
- Bifidobacterium adolescentis (strain ATCC 15703 / DSM 20083 / NCTC 11814 / E194a): pafA (A1A0U7)
- Bifidobacterium animalis subsp. lactis (strain AD011): pafA (B8DTX8)
- Bifidobacterium animalis subsp. lactis (strain Bl-04 / DGCC2908 / RB 4825 / SD5219): pafA (C6A7B6)
- Bifidobacterium animalis subsp. lactis (strain DSM 10140 / CCUG 37979 / JCM 10602 / LMG 18314 / NRRL B-41405 / UR1): pafA (C6AHX4)
- Bifidobacterium dentium (strain ATCC 27534 / DSM 20436 / JCM 1195 / Bd1): pafA (D2Q9D0)
- Bifidobacterium longum (strain DJO10A): pafA (B3DRN8)
- Bifidobacterium longum (strain NCC 2705): pafA (Q8G3G3)
- Bifidobacterium longum subsp. infantis (strain ATCC 15697 / DSM 20088 / JCM 1222 / NCTC 11817 / S12): pafA (B7GUN9)
- Brachybacterium faecium (strain ATCC 43885 / DSM 4810 / JCM 11609 / LMG 19847 / NBRC 14762 / NCIMB 9860 / 6-10): pafA (C7MCY7)
- Catenulispora acidiphila (strain DSM 44928 / JCM 14897 / NBRC 102108 / NRRL B-24433 / ID139908): pafA (C7PVV4)
- Corynebacterium aurimucosum (strain ATCC 700975 / DSM 44827 / CIP 107346 / CN-1) (Corynebacterium nigricans): pafA (C3PGA3)
- Corynebacterium diphtheriae (strain ATCC 700971 / NCTC 13129 / Biotype gravis): pafA (Q6NH95)
- Corynebacterium efficiens (strain DSM 44549 / YS-314 / AJ 12310 / JCM 11189 / NBRC 100395): pafA (Q8FTE6)
- Corynebacterium glutamicum (strain ATCC 13032 / DSM 20300 / JCM 1318 / BCRC 11384 / CCUG 27702 / LMG 3730 / NBRC 12168 / NCIMB 10025 / NRRL B-2784 / 534): pafA (Q8NQE1)
- Corynebacterium glutamicum (strain R): pafA (A4QE80)
- Corynebacterium jeikeium (strain K411): pafA (Q4JVP8)
- Corynebacterium kroppenstedtii (strain DSM 44385 / JCM 11950 / CIP 105744 / CCUG 35717): pafA (C4LIK9)
- Corynebacterium urealyticum (strain ATCC 43042 / DSM 7109): pafA (B1VDV5)
- Frankia alni (strain DSM 45986 / CECT 9034 / ACN14a): pafA (Q0RLT2)
- Frankia casuarinae (strain DSM 45818 / CECT 9043 / HFP020203 / CcI3): pafA (Q2J9R8)
- Geodermatophilus obscurus (strain ATCC 25078 / DSM 43160 / JCM 3152 / CCUG 61914 / KCC A-0152 / KCTC 9177 / NBRC 13315 / NRRL B-3577 / G-20): pafA (D2S6E4)
- Gordonia bronchialis (strain ATCC 25592 / DSM 43247 / BCRC 13721 / JCM 3198 / KCTC 3076 / NBRC 16047 / NCTC 10667) (Rhodococcus bronchialis): pafA (D0LDT3)
- Jonesia denitrificans (strain ATCC 14870 / DSM 20603 / BCRC 15368 / CIP 55.134 / JCM 11481 / NBRC 15587 / NCTC 10816 / Prevot 55134) (Listeria denitrificans): pafA (C7R405)
- Kineococcus radiotolerans (strain ATCC BAA-149 / DSM 14245 / SRS30216): pafA (A6W972)
- Kocuria rhizophila (strain ATCC 9341 / DSM 348 / NBRC 103217 / DC2201): pafA (B2GIN9)
- Kribbella flavida (strain DSM 17836 / JCM 10339 / NBRC 14399): pafA (D2Q3K3)
- Micrococcus luteus (strain ATCC 4698 / DSM 20030 / JCM 1464 / CCM 169 / CCUG 5858 / IAM 1056 / NBRC 3333 / NCIMB 9278 / NCTC 2665 / VKM Ac-2230) (Micrococcus lysodeikticus): pafA (C5CBV0)
- Mycobacterium avium (strain 104): pafA (A0QFB7)
- Mycobacterium bovis (strain ATCC BAA-935 / AF2122/97): pafA (P64944)
- Mycobacterium bovis (strain BCG / Pasteur 1173P2): pafA (A1KKE3)
- Mycobacterium bovis (strain BCG / Tokyo 172 / ATCC 35737 / TMC 1019): pafA (C1AQ16)
- Mycobacterium leprae (strain Br4923): pafA (B8ZRF5)
- Mycobacterium leprae (strain TN): pafA (P54077)
- Mycobacterium marinum (strain ATCC BAA-535 / M): pafA (B2HFV4)
- Mycobacterium sp. (strain JLS): pafA (A3PZG1)
- Mycobacterium sp. (strain KMS): pafA (A1UFV1)
- Mycobacterium sp. (strain MCS): pafA (Q1B959)
- Mycobacterium tuberculosis (strain ATCC 25177 / H37Ra): pafA (A5U4C3)
- Mycobacterium tuberculosis (strain ATCC 25618 / H37Rv): pafA (P9WNU7)
- Mycobacterium tuberculosis (strain CDC 1551 / Oshkosh): pafA (P9WNU6)
- Mycobacterium tuberculosis (strain F11): pafA (A5WP74)
- Mycobacterium tuberculosis (strain KZN 1435 / MDR): pafA (C6DPW7)
- Mycobacterium ulcerans (strain Agy99): pafA (A0PQT1)
- Mycobacteroides abscessus (strain ATCC 19977 / DSM 44196 / CCUG 20993 / CIP 104536 / JCM 13569 / NCTC 13031 / TMC 1543 / L948) (Mycobacterium abscessus): pafA (B1MAJ3)
- Mycolicibacterium gilvum (strain PYR-GCK) (Mycobacterium gilvum (strain PYR-GCK)): pafA (A4TB47)
- Mycolicibacterium paratuberculosis (strain ATCC BAA-968 / K-10) (Mycobacterium paratuberculosis): pafA (Q73YX0)
- Mycolicibacterium smegmatis (strain ATCC 700084 / mc(2)155) (Mycobacterium smegmatis): pafA (A0QZ42)
- Mycolicibacterium vanbaalenii (strain DSM 7251 / JCM 13017 / BCRC 16820 / KCTC 9966 / NRRL B-24157 / PYR-1) (Mycobacterium vanbaalenii): pafA (A1TAP0)
- Nakamurella multipartita (strain ATCC 700099 / DSM 44233 / CIP 104796 / JCM 9543 / NBRC 105858 / Y-104) (Microsphaera multipartita): pafA (C8XAP5)
- Nocardia farcinica (strain IFM 10152): pafA (Q5YUX4)
- Nocardioides sp. (strain ATCC BAA-499 / JS614): pafA (A1SK16)
- Paenarthrobacter aurescens (strain TC1): pafA (A1R6Q9)
- Parafrankia sp. (strain EAN1pec): pafA (A8LH49)
- Pseudarthrobacter chlorophenolicus (strain ATCC 700700 / DSM 12829 / CIP 107037 / JCM 12360 / KCTC 9906 / NCIMB 13794 / A6) (Arthrobacter chlorophenolicus): pafA (B8H8L8)
- Renibacterium salmoninarum (strain ATCC 33209 / DSM 20767 / JCM 11484 / NBRC 15589 / NCIMB 2235): pafA (A9WSH9)
- Rhodococcus erythropolis (Arthrobacter picolinophilus): pafA1 (P72263), pafA2 (P72270)
- Rhodococcus erythropolis (strain PR4 / NBRC 100887): pafA (C0ZZU4)
- Rhodococcus jostii (strain RHA1): pafA (Q0SIG2)
- Rhodococcus opacus (strain B4): pafA (C1ASP4)
- Rothia mucilaginosa (strain DY-18) (Stomatococcus mucilaginosus): pafA (D2NT93)
- Saccharomonospora viridis (strain ATCC 15386 / DSM 43017 / JCM 3036 / CCUG 5913 / NBRC 12207 / NCIMB 9602 / P101) (Thermoactinomyces viridis): pafA (C7MWV3)
- Saccharopolyspora erythraea (strain ATCC 11635 / DSM 40517 / JCM 4748 / NBRC 13426 / NCIMB 8594 / NRRL 2338): pafA (A4FBY4)
- Salinispora arenicola (strain CNS-205): pafA (A8M2A6)
- Salinispora tropica (strain ATCC BAA-916 / DSM 44818 / JCM 13857 / NBRC 105044 / CNB-440): pafA (A4X747)
- Sanguibacter keddieii (strain ATCC 51767 / DSM 10542 / NCFB 3025 / ST-74): pafA (D1BHT7)
- Streptomyces avermitilis (strain ATCC 31267 / DSM 46492 / JCM 5070 / NBRC 14893 / NCIMB 12804 / NRRL 8165 / MA-4680): pafA (Q828I4)
- Streptomyces coelicolor (strain ATCC BAA-471 / A3(2) / M145): pafA (Q9RJ61)
- Streptomyces griseus subsp. griseus (strain JCM 4626 / CBS 651.72 / NBRC 13350 / KCC S-0626 / ISP 5235): pafA (B1W310)
- Streptomyces scabiei (strain 87.22): pafA (C9Z4D4)
- Streptosporangium roseum (strain ATCC 12428 / DSM 43021 / JCM 3005 / KCTC 9067 / NCIMB 10171 / NRRL 2505 / NI 9100): pafA (D2ATU8)
- Thermobifida fusca (strain YX): pafA (Q47NZ6)
- Thermomonospora curvata (strain ATCC 19995 / DSM 43183 / JCM 3096 / KCTC 9072 / NBRC 15933 / NCIMB 10081 / Henssen B9): pafA (D1A2T1)
- Xylanimonas cellulosilytica (strain DSM 15894 / JCM 12276 / CECT 5975 / KCTC 9989 / LMG 20990 / NBRC 107835 / XIL07): pafA (D1BS28)
